Ascorbic Acid
Oncorhynchus mykiss, Comparative Toxicogenomics Database, MeSH D001205

Interactions in context:
- [Vitamin A co-treated with Cholecalciferol co-treated with Vitamin E co-treated with Ascorbic Acid] inhibits the reaction [[cyhalothrin co-treated with chlorantranilipole] results in increased expression of AFP protein] (PMID 36813254)
- [Vitamin A co-treated with Cholecalciferol co-treated with Vitamin E co-treated with Ascorbic Acid] inhibits the reaction [[cyhalothrin co-treated with chlorantranilipole] results in increased expression of BCL2 protein] (PMID 36813254)
- [Vitamin A co-treated with Cholecalciferol co-treated with Vitamin E co-treated with Ascorbic Acid] inhibits the reaction [[cyhalothrin co-treated with chlorantranilipole] results in decreased expression of CDH1 protein] (PMID 36813254)
- [Vitamin A co-treated with Cholecalciferol co-treated with Vitamin E co-treated with Ascorbic Acid] inhibits the reaction [[cyhalothrin co-treated with chlorantranilipole] results in increased activity of GPT protein] (PMID 36813254)
- [Vitamin A co-treated with Cholecalciferol co-treated with Vitamin E co-treated with Ascorbic Acid] inhibits the reaction [[cyhalothrin co-treated with chlorantranilipole] results in increased expression of MKI67 protein] (PMID 36813254)
- [Vitamin A co-treated with Cholecalciferol co-treated with Vitamin E co-treated with Ascorbic Acid] inhibits the reaction [[cyhalothrin co-treated with chlorantranilipole] results in increased expression of TP53 protein] (PMID 36813254)

Effects on cell and tissue processes:
- [Vitamin A co-treated with Cholecalciferol co-treated with Vitamin E co-treated with Ascorbic Acid] inhibits the reaction [[cyhalothrin co-treated with chlorantranilipole] results in increased alkaline phosphatase activity], in Plasma (PMID 36813254)
- [Vitamin A co-treated with Cholecalciferol co-treated with Vitamin E co-treated with Ascorbic Acid] inhibits the reaction [[[cyhalothrin co-treated with chlorantranilipole] affects cholesterol metabolic process] which results in increased abundance of Cholesterol], in Plasma (PMID 36813254)
- [Vitamin A co-treated with Cholecalciferol co-treated with Vitamin E co-treated with Ascorbic Acid] inhibits the reaction [[[cyhalothrin co-treated with chlorantranilipole] affects cholesterol metabolic process] which results in increased abundance of Cholesterol, HDL], in Plasma (PMID 36813254)
- [Vitamin A co-treated with Cholecalciferol co-treated with Vitamin E co-treated with Ascorbic Acid] inhibits the reaction [[cyhalothrin co-treated with chlorantranilipole] results in increased collagen fibril organization], in Liver (PMID 36813254)
- [Vitamin A co-treated with Cholecalciferol co-treated with Vitamin E co-treated with Ascorbic Acid] inhibits the reaction [[[cyhalothrin co-treated with chlorantranilipole] affects glycogen metabolic process] which results in decreased abundance of Glycogen], in Hepatocytes (PMID 36813254)
- [Vitamin A co-treated with Cholecalciferol co-treated with Vitamin E co-treated with Ascorbic Acid] inhibits the reaction [[cyhalothrin co-treated with chlorantranilipole] results in increased leukocyte migration involved in inflammatory response], in Liver (PMID 36813254)
